A biosynthetic gene cluster
Organism: Halorussus salinus (NCBI taxon 1364935)
Biosynthetic class: ribosomal, RiPP
Locus: NZ_SBIS02000011.1, positions 218712-226675
Annotation: completeness unknown, quality questionable.

Genes, in cluster order
EPL00_RS20475 (WP_135854786.1; 314 aa, + strand): PH domain-containing protein
EPL00_RS20480 (WP_162224287.1; 48 aa, + strand): hypothetical protein
lanM (EPL00_RS20485, WP_162224288.1; 1098 aa, + strand): type 2 lanthipeptide synthetase LanM. predicted role: biosynthetic; domains DUF4135, LANC_like
EPL00_RS20490 (WP_135854784.1; 142 aa, + strand): OsmC family protein. EC 1.11.1.15
twy1 (EPL00_RS20495, WP_135854783.1; 325 aa, + strand): 4-demethylwyosine synthase TYW1. predicted role: biosynthetic, additional; domains PF04055
EPL00_RS20500 (WP_135854782.1; 158 aa, - strand): ArsR family transcriptional regulator
EPL00_RS20505 (WP_238398264.1; 132 aa, - strand): cupin domain-containing protein
EPL00_RS20510 (WP_135854781.1; 137 aa, - strand): ArsR family transcriptional regulator

References: doi:10.21203/rs.3.rs-1476892/v1

This cluster makes archalan β (MIBiG BGC0002704).

Compounds
archalan β